Drug: Latrepirdine dihydrochloride (USAN)
KEGG drug D09918
Also called: Dimebolin; Dimebon

Properties:
Formula: C21H25N3. 2HCl
Exact mass: 391.1582
Mol weight: 392.36

Efficacy:
Dementia therapeutic agent, Acetylcholinesterase inhibitor, NMDA receptor antagonist

Targets:
ACHE
GRIN (NMDAR)

Pathways of the targets:
Neuroactive ligand-receptor interaction (hsa04080)
Glutamatergic synapse (hsa04724)
Cholinergic synapse (hsa04725)

Class:
Neuropsychiatric agent
DG01595  Cholinesterase inhibitor
DG01593  Acetylcholinesterase inhibitor
DG01498  NMDA receptor antagonist

Classification:
Drug groups > Neuropsychiatric agent > DG01595  Cholinesterase inhibitor > DG01593  Acetylcholinesterase inhibitor > DG01379  Latrepirdine
Drug groups > Neuropsychiatric agent > DG01498  NMDA receptor antagonist > DG01379  Latrepirdine
Target-based classification of drugs > Ion channels > Ligand-gated ion channels > Glutamate (ionotropic), NMDA > GRIN (NMDAR)
Target-based classification of drugs > Enzymes > Hydrolases (EC3) > Carboxylic-ester hydrolases > ACHE

Comment:
Treatment of Alzheimer's disease
Chemical structure group: DG01379

Cross-references:
CAS: 97657-92-6
PubChem: 135626655
LigandBox: D09918
